Caption: Schematic representation of selected pathways of betalains biosynthesis.
Paper: Natural Pigments Production and Their Application in Food, Health and Other Industries. Eleonora Di Salvo, et al. Nutrients. 2023 Apr;15(8). PMC10144550, F7
Pathway figure: Selected pathways of betalains biosynthesis
